Compound: trans-o-Hydroxybenzylidenepyruvate
KEGG compound C06203
Also called: (3E)-4-(2-Hydroxyphenyl)-2-oxobut-3-enoate

Properties
- Formula: C10H8O4
- Exact mass: 192.0423
- Mol weight: 192.17

Reactions
- Salicylaldehyde + Pyruvate <=> trans-o-Hydroxybenzylidenepyruvate + H2O (R05136, EC 4.1.2.45)
- trans-o-Hydroxybenzylidenepyruvate <=> 2-Hydroxychromene-2-carboxylate (R05137, EC 5.99.1.4)

Pathways
- Naphthalene degradation (map00626)
- Metabolic pathways (map01100)
- Microbial metabolism in diverse environments (map01120)
- Degradation of aromatic compounds (map01220)

Modules
- Naphthalene degradation, naphthalene => salicylate (M00534)

Cross-references
- PubChem: 8453
- ChEBI: 59354
- NIKKAJI: J1.321.886B
